Left side:
- glycerol 2-phosphate [glycerol 2-phosphate(2−)] (outside): CHEBI:58083; formula C3H7O6P, charge -2; SMILES O=P([O-])([O-])OC(CO)CO
- ATP [ATP(4−)]: CHEBI:30616; formula C10H12N5O13P3, charge -4; SMILES Nc1ncnc2c1ncn2[C@@H]1O[C@H](COP(=O)([O-])OP(=O)([O-])OP(=O)([O-])[O-])[C@@H](O)[C@H]1O
- H2O [water]: CHEBI:15377; formula H2O, charge 0; SMILES O
Right side:
- glycerol 2-phosphate [glycerol 2-phosphate(2−)] (inside): CHEBI:58083; formula C3H7O6P, charge -2; SMILES O=P([O-])([O-])OC(CO)CO
- ADP [ADP(3−)]: CHEBI:456216; formula C10H12N5O10P2, charge -3; SMILES Nc1ncnc2c1ncn2[C@@H]1O[C@H](COP(=O)([O-])OP(=O)([O-])[O-])[C@@H](O)[C@H]1O
- phosphate [hydrogenphosphate]: CHEBI:43474; formula HO4P, charge -2; SMILES O=P([O-])([O-])O
- H(+) [hydron]: CHEBI:15378; formula H, charge 1; SMILES [H+]
Reaction SMILES (left to right): O=P([O-])([O-])OC(CO)CO.NC1=NC=NC2=C1N=CN2[C@@H]1O[C@H](COP(=O)([O-])OP(=O)([O-])OP(=O)([O-])[O-])[C@@H](O)[C@H]1O.[H]O[H]>>O=P([O-])([O-])OC(CO)CO.NC1=NC=NC2=C1N=CN2[C@@H]1O[C@H](COP(=O)([O-])OP(=O)([O-])[O-])[C@@H](O)[C@H]1O.O=P([O-])([O-])O.[H+]
Status: approved, transport across a membrane, chemically balanced.

Enzymes curated in Swiss-Prot (1 proteins, 1 organisms):
- Escherichia coli (strain K12): ugpC, sn-glycerol-3-phosphate import ATP-binding protein UgpC (P10907; curator inference; PMID:19429609)

Literature: PMID:19429609

These participants make up RHEA:34759: glycerol 2-phosphate(out) + ATP + H2O = glycerol 2-phosphate(in) + ADP + phosphate + H(+)
